One subsystem of  (BioModels MODEL2408040001), a genome-scale metabolic model of an unnamed organism: 6 reactions and 17 genes.

- H2O + Allantoin → H+ + Allantoate in the cytoplasm. allantoinase (EC 3.5.2.5), encoded by SCO6247.
- H2O + Allantoate → (-)-Ureidoglycolate + Urea in the cytoplasm. allantoicase (EC 3.5.3.4), encoded by SCO6248.
- 2 H+ + H2O + (-)-Ureidoglycolate → CO2 + 2 Ammonium + Glyoxylate in the cytoplasm. Ureidoglycolate hydrolase (EC 3.5.3.19), no gene assigned.
- 2 O2 + NADH + 2 Nitric oxide → H+ + NAD+ + 2 Nitrate in the cytoplasm. nitric oxide dioxygenase (EC 1.14.12.17), encoded by SCO7428 or SCO7094.
- 2 H+ [cytoplasm] + Menaquinol 9 [cytoplasm] + Nitrate [cytoplasm] → H2O [cytoplasm] + Menaquinone 9 [cytoplasm] + 2 H+ [extracellular] + Nitrite [cytoplasm]. Nitrate reductase (menaquinol-9) (EC 1.7.99.4), encoded by (SCO0216 and SCO0217 and SCO0218 and SCO0219) or (SCO4947 and SCO4948 and SCO4949 and SCO4950) or (SCO6532 and SCO6533 and SCO6534 and SCO6535) or SCO2473.
- NADPH + 2 O2 + 2 Nitric oxide → H+ + NADP+ + 2 Nitrate in the cytoplasm. nitric oxide dioxygenase (EC 1.14.12.17), encoded by SCO7428 or SCO7094.

Genes: SCO6248, SCO6247, SCO0216, SCO0217, SCO0218, SCO0219, SCO4947, SCO4948, SCO4949, SCO4950, SCO6532, SCO6533, SCO6534, SCO6535, SCO2473, SCO7428, SCO7094

Subsystem: Nitrogen Metabolism